eiger
KEGG ortholog K16678
Symbol: EGR

Pathways:
  MAPK signaling pathway - fly (map04013)
  Apoptosis - fly (map04214)
  Hippo signaling pathway - fly (map04391)

Genes in model organisms:
  Drosophila melanogaster (fruit fly): egr

References:
  Kauppila S et al. Eiger and its receptor, Wengen, comprise a TNF-like system in Drosophila. Oncogene 22:4860-7 (2003) doi:10.1038/sj.onc.1206715
